Curated chemical-gene interactions, Comparative Toxicogenomics Database
Organism: Mus musculus

Interactions in context:
- the compound inhibits the reaction [Toluene 2,4-Diisocyanate results in decreased secretion of IL10 protein] (PMID 33711354)
- the compound inhibits the reaction [Toluene 2,4-Diisocyanate results in increased secretion of IL18 protein] (PMID 33711354)
- the compound inhibits the reaction [Toluene 2,4-Diisocyanate results in increased secretion of IL4 protein] (PMID 33711354)
- the compound inhibits the reaction [Toluene 2,4-Diisocyanate results in increased secretion of IL5 protein] (PMID 33711354)
- the compound inhibits the reaction [Toluene 2,4-Diisocyanate results in increased secretion of IL6 protein] (PMID 33711354)
- the compound inhibits the reaction [Toluene 2,4-Diisocyanate results in increased expression of PIK3CD protein] (PMID 33711354)
- the compound inhibits the reaction [Toluene 2,4-Diisocyanate results in increased expression of PIK3CG protein] (PMID 33711354)

Effects on cell and tissue processes:
- the compound inhibits the reaction [Toluene 2,4-Diisocyanate results in increased eosinophil migration], in Lung (PMID 33711354)
- the compound inhibits the reaction [Toluene 2,4-Diisocyanate results in increased leukocyte migration involved in inflammatory response], in Lung (PMID 33711354)
- the compound inhibits the reaction [Toluene 2,4-Diisocyanate results in increased neutrophil migration], in Lung (PMID 33711354)
- the compound inhibits the reaction [[Toluene 2,4-Diisocyanate results in increased response to chemical] which results in increased susceptibility to Methacholine Chloride], in Lung (PMID 33711354)

Compound: N-(1-(7-fluoro-2-(pyridin-2-yl)quinolin-3-yl)ethyl)-9H-purin-6-amine (MeSH C000597234)
